Candidate Homo sapiens genes, from OCR of the figure and alias matching: IGF1, MTOR, SIRT1, EEF2K, TSC2, NRF1, USF1

Caption: Schematic representation of the interconnection of the signaling pathways involved in the training of aerobic resistance and muscular strength and the adaptations generated by the two training modalities: (a) aerobic-resistance sports increase the oxygen consumption (O2 consumption). Due to the energy demand, the pathways are activated for the production of ATP, increasing the mitochondrial production of ROS, basically H2O2, increasing OS, with the consequent decrease of available ATP. The increase of ADP and AMP activate the energy sensor AMPK that, together with SIRT1, activates the PGC-1α. These, upon interacting with other transcription factors, such as PPARγ, ERRα, Nrf1, and Nrf2, induce adaptations to prolonged-duration training through the development of mechanisms, such as the oxidation of fatty acids, the formation of blood vessels, and mitochondrial biogenesis. (b) Strength training plus other factors such as IGF-1, insulin, testosterone, and leucine stimulate the anabolizing pathway PI3K/Akt/mTOR. During physical work, this pathway is negatively regulated by AMPK through the mechanisms executed by Raptor, eEF2K, TSC2, and TIF-IA; on finalizing the exercise, the mechanisms are reverted, stimulating protein synthesis and muscular fibrogenesis. The pathway is reinforced by the post-training energy replacement of carbohydrates and the branched-chain amino acid, leucine, which exerts an effect on the activation of satellite cells and myogenesis. We find immersed, in the control of the pathway, Fox-O, a powerful inducer of muscular protein degradation, and myostatin, which negatively regulates the pathway. In counterpart, myostatin possesses the negative regulators p70S6K, 4E-BP1, and Mrf4 that, upon inhibiting it, promote the PI3K/Akt/mTOR pathway. In both exercise modalities, the interaction between the redox-dependent factors, PGC-1α and Nfr2, converges, producing the different adaptations to the training. (c) Representation of the nuclear transcription of PGC-1α and the binding Ebox by USF-1 mediated by ROS. On the other hand, activation of the PI3K/Akt/mTOR pathway induces the re-organization of the actin filaments, depolymerizing the actin and forming a complex with Nrf2, which permits its later translocation to the nucleus for its binding to ARE and directing the antioxidant response.
Paper: Antioxidant and Adaptative Response Mediated by Nrf2 during Physical Exercise. Nancy Vargas-Mendoza, et al. Antioxidants (Basel). 2019 Jun;8(6):196. PMC6617290, Figure 2
Pathway figure: Antioxidant and Adaptative Response Mediated by Nrf2 during Physical Exercise.
